Organism: Saccharomyces cerevisiae
Category: Metabolite Pathway / Metabolic

## Summary
The biosynthesis of serine begins with 3-phospho-D-glycerate being metabolize into 3-phosphohydroxypyruvate through a 3-phosphoglycerate dehydrogenase. The resulting compound 3-phosphohydroxypyruvate is transaminated into 3-phospho-L-serine through a phosphoserine transaminase. This is followed by 3-phospho-L-serine being dephosphorylated through a phosphoserine phosphatase resulting in the release of a phosphate and Serine. Serine can also be incorporated into the mitochondrion and then serine can then be used to synthesize glycine through a mitochondrial serine hydroxymethyltransferase. Glycine is then used to synthesize formic acid by first being metabolized into 5,10 methylene THF, which is transformed into a 5,10 methenyltetrahydrofolate , followed by an N10 formyl tetrahydrofolate and lastly formic acid, all through a mitochondrial C1-tetrahydrofolate synthase. In the cytosol serine can either be degraded to synthesize glycine through a serine hydroxymethyltransferase or it can be degraded into 2-aminoprop-2-enoate. The latter compound can be spontaneously be converted first into 2-iminopropanoate and this compound is then converted into pyruvic acid.

## Reactions and transport
1. 3-Phosphoglyceric acid + NAD => NADH + Hydrogen Ion + Phosphohydroxypyruvic acid; enzyme: 3-phosphoglycerate dehydrogenase (SER3, SER33); EC 1.1.1.95
2. L-Glutamic acid + Phosphohydroxypyruvic acid => Oxoglutaric acid + DL-O-Phosphoserine; enzyme: Phosphoserine aminotransferase (SER1); EC 2.6.1.52
3. Water + DL-O-Phosphoserine => L-Serine + Phosphate; enzyme: phosphoserine phosphatase (SER2); EC 3.1.3.3
4. Transport: L-Serine [Cytosol] => L-Serine [Mitochondrion]; transporter: Sideroflexin FSF1 (FSF1)
5. L-Serine => Water + Hydrogen Ion + 2-aminoprop-2-enoate; enzyme: Catabolic L-serine/threonine dehydratase (CHA1); EC 4.3.1.17,4.3.1.19
6. 2-aminoprop-2-enoate => 2-iminopropanoate; spontaneous
7. Water + 2-iminopropanoate + Hydrogen Ion => Ammonium + Pyruvic acid; spontaneous
8. Tetrahydrofolic acid + L-Serine => Water + 5,10-Methylene-THF + Glycine; enzyme: Serine hydroxymethyltransferase (SHM2); EC 2.1.2.1
9. 5,10-Methylene-THF + NADP => 5,10-Methenyltetrahydrofolic acid + NADPH; enzyme: mitochondrial C1-tetrahydrofolate synthase (MIS1); EC 1.5.1.5,3.5.4.9, 6.3.4.3
10. 5,10-Methenyltetrahydrofolic acid + Water => Hydrogen Ion + 10-Formyltetrahydrofolate; enzyme: mitochondrial C1-tetrahydrofolate synthase (MIS1)
11. Adenosine diphosphate + 10-Formyltetrahydrofolate + Phosphate => Tetrahydrofolic acid + Formic acid + Adenosine triphosphate; enzyme: mitochondrial C1-tetrahydrofolate synthase (MIS1)
12. Tetrahydrofolic acid + L-Serine => Water + 5,10-Methylene-THF + Glycine; enzyme: Serine hydroxymethyltransferase, mitochondrial (SHM1); EC 2.1.2.1
13. Tetrahydrofolic acid + Glycine => 5,10-Methylene-THF + Ammonium; enzyme: Aminomethyltransferase, mitochondrial (GCV1); EC 2.1.2.10

## Linked pathways
Endocytosis

## Proteins
D-3-phosphoglycerate dehydrogenase 1 (SER3, P40054); D-3-phosphoglycerate dehydrogenase 2 (SER33, P40510); Sideroflexin FSF1 (FSF1, Q12029); Serine hydroxymethyltransferase, mitochondrial (SHM1, P37292); Serine hydroxymethyltransferase (SHM2, P37291); mitochondrial C1-tetrahydrofolate synthase (MIS1, P09440); Aminomethyltransferase, mitochondrial (GCV1, P48015); phosphoserine phosphatase (SER2, P42941); Phosphoserine aminotransferase (SER1, P33330); Catabolic L-serine/threonine dehydratase (CHA1, P25379)

## Metabolites
10-Formyltetrahydrofolate; 2-aminoprop-2-enoate; 2-iminopropanoate; 3-Phosphoglyceric acid; 5,10-Methenyltetrahydrofolic acid; 5,10-Methylene-THF; Adenosine diphosphate; Adenosine triphosphate; Ammonium; DL-O-Phosphoserine; Formic acid; Glycine; Hydrogen Ion; L-Glutamic acid; L-Serine; NAD; NADH; NADP; NADPH; Oxoglutaric acid; Phosphate; Phosphohydroxypyruvic acid; Pyruvic acid; Tetrahydrofolic acid; Water

## References
PMID 1628804, PMID 12525494, PMID 9169870, PMID 24374639, PMID 14562106, PMID 9169868, PMID 7553933, PMID 8017107, PMID 9169874, PMID 8904340, PMID 9169869, PMID 8132653, PMID 8465606

Pathway: Serine Metabolism (SMP0002323, PW002402)